MNXR205451: reaction in the MetaNetX namespace

Reaction: (S)-carnitine + all-cis-12,15,18,21-tetracosatetraenoyl-CoA = 12Z,15Z,18Z,21Z-Tetracosatetraenoylcarnitine + CoA
Mass and charge balanced.

The same reaction in each source database:
- VMH HMR_2877: L-Carnitine + all-cis-12,15,18,21-tetracosatetraenoyl-CoA => Coenzyme A + 12Z,15Z,18Z,21Z-Tetracosatetraenoylcarnitine
- VMH HMR_2879: L-Carnitine + all-cis-12,15,18,21-tetracosatetraenoyl-CoA => Coenzyme A + 12Z,15Z,18Z,21Z-Tetracosatetraenoylcarnitine
